Causal activity model. Organism: Mus musculus.

1. activity of Mir883b [direct assay: PMID 23015294]
   is causally upstream of or within, negative effect (-) step 2 (gene expression) [direct assay: PMID 23015294] (adipose tissue)

2. gene expression
   input: Lbp [PMID 23015294]; Tbk1 [PMID 23015294]

3. activity of Mir883b [direct assay: PMID 23015294]
   is causally upstream of or within, negative effect (-) inflammatory response [direct assay: PMID 23015294]

4. activity of Mir883b [direct assay: PMID 23015294]
   is causally upstream of or within cytokine production [direct assay: PMID 23015294] (adipokines)

5. activity of Adipoq [direct assay: PMID 23015294]
   is causally upstream of or within, positive effect (+) step 6 (gene expression) [direct assay: PMID 23015294] (in vitro in either preadipocytes or differentiated adipocytes)

6. gene expression
   input: Mir883b [PMID 23015294]
Other statements:
- Lbp
- Mir883b
- Tbk1
- cytokine production
- gene expression
- inflammatory response
- molecular_function

Gene products: Adipoq, Lbp, Mir883b, Tbk1

Model: Mir883b PMID:23015294